Pathway figure: Redox proteome analysis of auranofin exposed ovarian cancer cells (A2780)
Paper: Redox proteome analysis of auranofin exposed ovarian cancer cells (A2780). Giovanni Chiappetta, et al. Redox Biol. 2022 Jun;52:102294. PMC8966199, F8
Possible Homo sapiens genes, matched automatically to the figure's text: F2, ATF4, ATF6, MT-ATP6, COPE, TRAF2, HLA-DRB1, BAX, CASP12, 100187907, EXO1, SVIP, SELL, SKP1

Caption: Kegg's pathway representation of the Protein Processing in ER pathway. The list of upregulated protein was submitted to the bionformatics tool DAVID. Protein Processing in ER was one of the enriched Kegg's pathways (Benjamini corrected p-value = 0.01). The proteins highlighted by a red star were found upregulated. (For interpretation of the references to color in this figure legend, the reader is referred to the Web version of this article.)
